4,4'-diaponeurosporen-1-ol (cpd35616) in ModelSEED biochemistry

formula C30H42O, charge 0, mass 418.661; SMILES CC(C)=CCC/C(C)=C/C=C/C(C)=C/C=C/C=C(C)/C=C/C=C(C)/C=C/C=C(\C)CO; InChIKey CCBSGQLGLZMKTB-ZVLLIQJTSA-N

Synonyms: 4,4'-diaponeurosporenol

MetaCyc CPD-20648

Formed in:
- O2 + 4,4'-Diaponeurosporene + Donor-H2 <=> H2O + Acceptor + 4,4'-diaponeurosporen-1-ol (rxn45489)
Consumed in:
- O2 + Donor-H2 + 4,4'-diaponeurosporen-1-ol <=> H2O + Acceptor + 4,4'-diaponeurosporen-1,1-diol (rxn47283)